Relations of Homo sapiens GAGE2A in Comparative Toxicogenomics Database, through Pathway Commons

GAGE2A is affected by picoxystrobin [PMID 33512557].